Curated chemical-gene interactions, Comparative Toxicogenomics Database
Organism: Rattus norvegicus

The compound analog results in decreased activity of protein:
- Th (PMID 854479)

Compound: benzonaphthyridone (MeSH C006029)
